Ligand: AT1G36045
Organism: Arabidopsis thaliana

Receptors in cell-cell communication lists:
AT1G72180: listed by PlantPhoneDB; from literature
XIP1: listed by PlantPhoneDB; from literature